ZFP36L1: innate immunity interactions
Curated in InnateDB. Organism: Homo sapiens.

MAPK14 interacts with ZFP36L1 (physical association). pull down, T cell, embryonic kidney cell line, PMID 16189514; affinity chromatography technology, PMID 16189514
Phosphorylation of ZFP36L1 by MAPK3 (phosphorylation reaction; MAPK3 as enzyme, ZFP36L1 as enzyme target). in-gel kinase assay, PMID 17030608
Phosphorylation of ZFP36L1 by AKT2 (phosphorylation reaction; AKT2 as enzyme, ZFP36L1 as enzyme target). in-gel kinase assay, PMID 17030608; protein kinase assay, PMID 17030608; in-gel kinase assay, PMID 15538381